Riboflavin biosynthesis in Enterobacter sp. (strain 638)

Class: Cofactor biosynthesis

Sub-pathway: 2-hydroxy-3-oxobutyl phosphate from D-ribulose 5-phosphate
Step 1 of 1: 3,4-dihydroxy-2-butanone 4-phosphate synthase, gene ribB (Ent638_3453), UniProt A4WEI2, EC 4.1.99.12
  D-ribulose 5-phosphate = (2S)-2-hydroxy-3-oxobutyl phosphate + formate + H(+) [RHEA:18457]
  Cofactors: Mg(2+), Mn(2+)
  Evidence for the pathway: by sequence model

Sub-pathway: 5-amino-6-(D-ribitylamino)uracil from GTP
Step 1 of 4: GTP cyclohydrolase-2, gene ribA (Ent638_2191), UniProt A4WAY6, EC 3.5.4.25
  GTP + 4 H2O = 2,5-diamino-6-hydroxy-4-(5-phosphoribosylamino)-pyrimidine + formate + 2 phosphate + 3 H(+) [RHEA:23704]
  Cofactors: Zn(2+)
  Function: Catalyzes the conversion of GTP to 2,5-diamino-6-ribosylamino-4(3H)-pyrimidinone 5'-phosphate (DARP), formate and pyrophosphate.
  Evidence for the pathway: by sequence model

Sub-pathway: riboflavin from 2-hydroxy-3-oxobutyl phosphate and 5-amino-6-(D-ribitylamino)uracil
Step 1 of 2: 6,7-dimethyl-8-ribityllumazine synthase, gene ribH (Ent638_0883), UniProt A4W787, EC 2.5.1.78
  (2S)-2-hydroxy-3-oxobutyl phosphate + 5-amino-6-(D-ribitylamino)uracil = 6,7-dimethyl-8-(1-D-ribityl)lumazine + phosphate + 2 H2O + H(+) [RHEA:26152]
  Function: Catalyzes the formation of 6,7-dimethyl-8-ribityllumazine by condensation of 5-amino-6-(D-ribitylamino)uracil with 3,4-dihydroxy-2-butanone 4-phosphate. This is the penultimate step in the biosynthesis of riboflavin.
  Evidence for the pathway: by sequence model
